ModelSEED biochemistry: compounds

Ceramide ciliatine (cpd03384): formula C21H42N2O5PR, charge 0, mass 433.0; SMILES *C(=O)N[C@@H](COP(=O)([O-])CC[NH3+])[C@H](O)/C=C/CCCCCCCCCCCCC; synonyms Ceramide 2-aminoethylphosphonate; KEGG C05681; reaction: Ceramide + CMPciliatine <=> CMP + H+ + Ceramide ciliatine (rxn03369)
2-Aminoethylphosphocholate (cpd03386): formula C26H45NO7P, charge -1, mass 513.0; SMILES C[C@H](CCC([O-])=NCCP(=O)(O)O)[C@H]1CC[C@H]2[C@@H]3[C@H](O)C[C@@H]4C[C@H](O)CC[C@]4(C)[C@H]3C[C@H](O)[C@]12C; InChIKey BGUPNWPPECTFDP-HZAMXZRMSA-M; KEGG C05683; reaction: 2-Aminoethylphosphocholate => Ciliatine (rxn02966)
5-L-Glutamyl-Se-methylselenocysteine (cpd03394): formula C9H15N2O5Se, charge -1, mass 310.0; SMILES C[Se]CC(NC(=O)CC[C@H]([NH3+])C(=O)[O-])C(=O)[O-]; InChIKey IEFQLTYCECVOLL-ZBHICJROSA-M; synonyms gamma-Glutamyl-Se-methylselenocysteine; KEGG C05695; reaction: Se-Methylselenocysteine + (5-L-Glutamyl)-peptide <=> 5-L-Glutamyl-Se-methylselenocysteine + Peptide (rxn06817)
O-Acetylhomoserine (cpd03399): formula C6H11NO4, charge 0, mass 161.0; BiGG achms; reaction: Selenocysteine + O-Acetylhomoserine <=> Acetate + H+ + Selenocystathionine (rxn03382)
O-Succinylhomoserine (cpd03400): formula C8H12NO6, charge -1, mass 218.0; BiGG suchms; reaction: Selenocysteine + O-Succinylhomoserine <=> Succinate + H+ + Selenocystathionine (rxn03383)
Selenocystine (cpd03402): formula C6H12N2O4Se2, charge 0, mass 334.0; SMILES [NH3+][C@@H](C[Se][Se]C[C@H]([NH3+])C(=O)[O-])C(=O)[O-]; InChIKey JULROCUWKLNBSN-IMJSIDKUSA-N; synonyms 3,3'-diselane-1,2-diylbis(2-aminopropanoic acid); 3,3'-diselenodialanine; DL-selenocystine; KEGG C05704; MetaCyc CPD0-1562; reaction: 2 Selenocysteine <=> 2 H+ + Selenocystine (rxn03375)
Se-Propenylselenocysteine se-oxide (cpd03404): formula C6H11NO3Se, charge 0, mass 224.0; SMILES C/C=C/[Se](=O)C[C@H]([NH3+])C(=O)[O-]; InChIKey QIFLCDIYNONQHT-FTJYXMLISA-N; KEGG C05706; reaction: Se-Propenylselenocysteine se-oxide => Selenocysteine (rxn03377)
Selenohomocystine (cpd03405): formula C8H16N2O4Se2, charge 0, mass 362.0; SMILES [NH3+][C@@H](CC[Se][Se]CC[C@H]([NH3+])C(=O)[O-])C(=O)[O-]; InChIKey NBQXBIDZPLKFHR-WDSKDSINSA-N; KEGG C05707; reaction: 2 Selenohomocysteine <=> 2 H+ + Selenohomocystine (rxn03381)
Selenomethionine se-oxide (cpd03406): formula C5H11NO3Se, charge 0, mass 212.0; SMILES C[Se](=O)CC[C@H]([NH3+])C(=O)[O-]; InChIKey KGXZPWNBFWCDRF-YGVKFDHGSA-N; KEGG C05708; reaction: Selenomethionine <=> Selenomethionine se-oxide (rxn03266)
gamma-Glutamyl-beta-cyanoalanine (cpd03407): formula C9H12N3O5, charge -1, mass 242.0; SMILES N#CC[C@H](NC(=O)CC[C@H]([NH3+])C(=O)[O-])C(=O)[O-]; InChIKey QUAADUAOVLZBJM-WDSKDSINSA-M; KEGG C05711; reaction: L-Glutamate + L-3-Cyanoalanine <=> H2O + gamma-Glutamyl-beta-cyanoalanine (rxn02791)
2-Amino-4-cyanobutanoic acid (cpd03410): formula C5H8N2O2, charge 0, mass 128.0; SMILES N#CCCC([NH3+])C(=O)[O-]; InChIKey VZSTVUJXUYNIOQ-UHFFFAOYSA-N; synonyms alpha-Amino-gamma-cyanobutanoate; KEGG C05717; reaction: 2 HCN + Homocystine <=> H+ + Homocysteine + Thiocyanate + 2-Amino-4-cyanobutanoic acid (rxn02648)
L-Urobilin (cpd03432): formula C33H44N4O6, charge -2, mass 592.0; SMILES CCC1C(=O)NC(CC2=N/C(=C/c3[nH]c(CC4NC(=O)C(C)C4CC)c(C)c3CCC(=O)[O-])C(CCC(=O)[O-])=C2C)C1C; InChIKey DEEUSUJLZQQESV-RWPZCVJISA-L; synonyms L-Stercobilin; Stercobilin; KEGG C05793; reaction: O2 + 2 L-Urobilinogen => 2 H2O + 2 L-Urobilin (rxn04149)
I-Urobilin (cpd03433): formula C33H40N4O6, charge -2, mass 588.0; SMILES CCC1=C(C)C(CC2=N/C(=C/c3[nH]c(CC4NC(=O)C(C)=C4CC)c(C)c3CCC(=O)[O-])C(CCC(=O)[O-])=C2C)NC1=O; InChIKey KDCCOOGTVSRCHX-RWPZCVJISA-L; synonyms Urobilin; KEGG C05794; reaction: O2 + 2 Urobilinogen => 2 H2O + 2 I-Urobilin (rxn04148)
D-Urobilin (cpd03434): formula C33H38N4O6, charge -2, mass 586.0; SMILES C=CC1=C(C)C(CC2=N/C(=C/c3[nH]c(CC4NC(=O)C(C)=C4CC)c(C)c3CCC(=O)[O-])C(CCC(=O)[O-])=C2C)NC1=O; InChIKey DOKCNDVEPDZOJQ-RWPZCVJISA-L; KEGG C05795; MetaCyc CPD-17979; reaction: O2 + 2 D-Urobilinogen => 2 H2O + 2 D-Urobilin (rxn00051)
Bacterio-pheophytins (cpd03436): formula C56H78N4O6, charge 0, mass 901.0; SMILES CC[C@H]1c2cc3[nH]c4c(c3C)C(=O)[C@H](C(=O)OC)c4c3nc(cc4[nH]c(cc(n2)[C@@H]1C)c(C(C)=O)c4C)[C@@H](C)[C@@H]3CCC(=O)OCC/C=C(\C)CCC[C@H](C)CCC[C@H](C)CCCC(C)C; InChIKey PLKAGOSWVNLWHI-QZLYJVGTSA-N; KEGG C05798; reaction: Chlorophyllide + Phytyl diphosphate <=> PPi + Mg + Bacterio-pheophytins (rxn03280)
3-Mercaptolactate (cpd03455): formula C3H5O3S, charge -1, mass 121.0; SMILES O=C([O-])[C@@H](O)CS; InChIKey OLQOVQTWRIJPRE-REOHCLBHSA-M; synonyms (R)-3-Mercaptolactate; L-3-Mercaptolactate; KEGG C05823; BiGG mercplac; reaction: NAD + 3-Mercaptolactate <=> NADH + H+ + Mercaptopyruvate (rxn02228)
Methylimidazoleacetate (cpd03459): formula C6H7N2O2-, charge -1, mass 139.0; SMILES Cn1cnc(CC(=O)[O-])c1; InChIKey ZHCKPJGJQOPTLB-UHFFFAOYSA-N; synonyms 1-Methyl-4-imidazoleacetic acid; 1-Methylimidazole-4-acetate; Methylimidazoleacetic acid; Tele-methylimidazoleacetic acid; KEGG C05828; reaction: H2O + NAD + Methylimidazoleacetaldehyde => NADH + 3 H+ + Methylimidazoleacetate (rxn03400)
3-Methyldioxyindole (cpd03464): formula C9H9NO2, charge 0, mass 163.0; SMILES CC1(O)C(=O)Nc2ccccc21; InChIKey XCHBYBKNFIOSBB-UHFFFAOYSA-N; synonyms 3-Hydroxy-3-methyloxindole; KEGG C05834; reaction: O2 + H+ + Indoleacetate => CO2 + 3-Methyldioxyindole (rxn02218)
5-Glutamyl-taurine (cpd03474): formula C7H13N2O6S, charge -1, mass 253.0; SMILES [NH3+][C@@H](CCC(=O)NCCS(=O)(=O)[O-])C(=O)[O-]; InChIKey WGXUDTHMEITUBO-YFKPBYRVSA-M; synonyms 5-L-Glutamyl-taurine; Glutaurine; KEGG C05844; reaction: Taurine + (5-L-Glutamyl)-peptide <=> 5-Glutamyl-taurine + Peptide (rxn06025)
N-Acetyl-D-galactosaminyldiphosphoundecaprenol (cpd03475): formula C54H85NO12P2, charge -2, mass 1001.0; SMILES CC(=O)N[C@H]1[C@@H](OP(=O)([O-])OP(=O)([O-])OC/C=C(/C)C/C=C(/C)C/C=C(/C)C/C=C(/C)C/C=C(/C)C/C=C(/C)C/C=C(/C)C/C=C(/C)C/C=C(/C)C/C=C(\C)CCC=C(C)C)O[C@H](CO)[C@H](O)[C@@H]1O; InChIKey ZKFSHNSNRONOEA-IBNKLXSASA-L; KEGG C05845
N-Acetyl-D-muramoate (cpd03485): formula C11H18NO8, charge -1, mass 292.0; BiGG acmam, acmum; reaction: H2O + N-Acetylmuramoyl-Ala <=> L-Alanine + N-Acetyl-D-muramoate (rxn02875)
Undecaprenyl-diphospho-N-acetylmuramoyl-(N-acetylglucosamine)-L- alanyl-D-glutaminyl-L-lysyl-(glycyl)5-D-alanyl-D-alanine (cpd03489): formula C104H170N14O30P2, charge -2, mass 2156.0; reaction: Undecaprenyl-diphospho-N-acetylmuramoyl-(N-acetylglucosamine)-L-alanyl-D-glutaminyl-L-lysyl-D-alanyl-D-alanine + 5 Glycyl-tRNA(Gly) <=> 5 H+ + Undecaprenyl-diphospho-N-acetylmuramoyl-(N-acetylglucosamine)-L- alanyl-D-glutaminyl-L-lysyl-(glycyl)5-D-alanyl-D-alanine + 5 tRNA(Gly) (rxn06836)
Undecaprenyl-diphospho-N-acetylmuramoyl-(N-acetylglucosamine)-L- alanyl-D-glutaminyl-meso-2,6-diaminopimeloyl-(glycyl)5-D-alanyl-D- alanine (cpd03497): formula C105H169N14O32P2, charge -3, mass 2199.0; reaction: Undecaprenyl-diphospho-N-acetylmuramoyl-(N-acetylglucosamine)-L-alanyl-D-glutaminyl-meso-2,6-diaminopimeloyl-D-alanyl-D-alanine + 5 Glycyl-tRNA(Gly) <=> 5 H+ + Undecaprenyl-diphospho-N-acetylmuramoyl-(N-acetylglucosamine)-L- alanyl-D-glutaminyl-meso-2,6-diaminopimeloyl-(glycyl)5-D-alanyl-D- alanine + 5 tRNA(Gly) (rxn06838)
Piceatannol (cpd03498): formula C14H12O4, charge 0, mass 244.0; SMILES Oc1cc(O)cc(/C=C/c2ccc(O)c(O)c2)c1; InChIKey CDRPUGZCRXZLFL-OWOJBTEDSA-N; synonyms 3,3',4'5-Tetrahydroxystilbene; KEGG C05901; reaction: Resveratrol => Piceatannol (rxn02968)
Neopterin (cpd03522): formula C9H11N5O4, charge 0, mass 253.0; SMILES Nc1nc2ncc([C@H](O)[C@H](O)CO)nc2c(=O)[nH]1; InChIKey BMQYVXCPAOLZOK-XINAWCOVSA-N; synonyms (D-erythro-1,2,3-trihydroxypropyl)-pterin; 6-(D-erythro-1,2,3-Trihydroxypropyl)pterin; 6-D-erythro-Neopterin; D-erythro-neopterin; D-Neopterin; D-erythro-Neopterin; [S-(R*,S*)]-2-Amino-6-(1,2,3-trihydroxypropyl)-1H-pteridin-4-on; [S-(R*,S*)]-2-amino-6-(1,2,3-trihydroxypropyl)-1H-pteridin-4-one; KEGG C05926; MetaCyc CPD-15305; reaction: Dihydroneopterin + A <=> Neopterin + AH2 (rxn06746)
Linatine (cpd03531): formula C10H16N3O5, charge -1, mass 258.0; SMILES [NH3+][C@@H](CCC(=O)NN1CCC[C@@H]1C(=O)[O-])C(=O)[O-]; InChIKey KWWHDNLMGLRNRN-NKWVEPMBSA-M; synonyms N-(gamma-L-Glutamyl)amino-D-proline; KEGG C05939; reaction: 3 H+ + Linatine => L-Glutamine + D-Proline (rxn02072)
L-Lysophosphatidylethanolamine (cpd03556): formula C12H24N2O14P2R2, charge -2, mass 484.0; KEGG C05971
7-Hydroxy-6-methyl-8-ribityl lumazine (cpd03568): formula C12H16N4O7, charge 0, mass 328.0; SMILES Cc1nc2c(=O)[nH]c(=O)[nH]c2n(C[C@H](O)[C@H](O)[C@H](O)CO)c1=O; InChIKey QCYVUUAIJUUUPI-BBVRLYRLSA-N; KEGG C05995; reaction: Chinone + 6-7-Dimethyl-8--1-D-ribityllumazine => Quinol + 7-Hydroxy-6-methyl-8-ribityl lumazine (rxn03081)
3-Hydroxyisopentyl-CoA (cpd03569): formula C26H42N7O17P3S, charge -4, mass 853.0; SMILES CC(C)(O)CCSCCNC(=O)CCNC(=O)[C@H](O)C(C)(C)COP(=O)([O-])OP(=O)([O-])OC[C@H]1O[C@@H](n2cnc3c(N)ncnc32)[C@H](O)[C@@H]1OP(=O)([O-])[O-]; InChIKey WARAAVQLBVQAKL-DJVIHCHSSA-J; synonyms 3-Hydroxyisopentyl coenzyme A; KEGG C05997
Benzenamine sulfate (cpd03579): formula C6H6NO3S, charge -1, mass 172.0; SMILES O=S(=O)([O-])Nc1ccccc1; InChIKey BEHLMOQXOSLGHN-UHFFFAOYSA-M; KEGG C06011; MetaCyc BENZENAMINE-SULFATE; reaction: Adenosine 3-5-bisphosphate + H+ + Benzenamine sulfate => 3-phosphoadenylylsulfate + Aniline (rxn01357)
Alkenate (cpd03580): formula C2H2OR, charge -1, mass 43.0; synonyms Alkene acid; Unsaturated fatty acid anion; reaction: H2O + 1-Alkenylglycerophosphocholine <=> H+ + Glycerophosphocholine + Alkenate (rxn03102)
dTDP-D-glucuronate (cpd03581): formula C16H21N2O17P2, charge -3, mass 575.0; SMILES Cc1cn([C@H]2C[C@H](O)[C@@H](COP(=O)([O-])OP(=O)([O-])O[C@H]3O[C@H](C(=O)[O-])[C@@H](O)[C@H](O)[C@H]3O)O2)c(=O)[nH]c1=O; InChIKey WNUWWHMCMPDGLG-LHBOOPKSSA-K; KEGG C06017; reaction: H2O + 2 NADP + dTDPglucose <=> 2 NADPH + 3 H+ + dTDP-D-glucuronate (rxn02137)
L-threo-3-Methylmalate (cpd03590): formula C5H6O5, charge -2, mass 146.0; SMILES C[C@H](C(=O)[O-])[C@H](O)C(=O)[O-]; InChIKey NPYQJIHHTGFBLN-HRFVKAFMSA-L; KEGG C06029; reaction: H2O + Mesaconate <=> L-threo-3-Methylmalate (rxn02623)
D-threo-3-Methylmalate (cpd03592): formula C5H6O5, charge -2, mass 146.0; SMILES C[C@@H](C(=O)[O-])[C@@H](O)C(=O)[O-]; InChIKey NPYQJIHHTGFBLN-PWNYCUMCSA-L; KEGG C06031; reaction: H2O + Citraconate <=> D-threo-3-Methylmalate (rxn02750)
3-Methoxy-4-hydroxyphenylacetate (cpd03598): formula C9H9O4, charge -1, mass 181.0; reaction: S-Adenosyl-L-methionine + Homoprotocatechuate <=> S-Adenosyl-homocysteine + H+ + 3-Methoxy-4-hydroxyphenylacetate (rxn04380)
N-Formylderivatives (cpd03602): formula CH2NOR, charge 0, mass 45.0; SMILES *NC=O; KEGG C06049
3-Aminopropane-1,2-diol (cpd03609): formula C3H10NO2, charge 1, mass 92.0; SMILES [NH3+]C[C@H](O)CO; InChIKey KQIGMPWTAHJUMN-VKHMYHEASA-O; synonyms (R)-3-Amino-1,2-propanediol; 3-amino-1,2-propanediol; KEGG C06057; MetaCyc 3-AMINO-12-PROPANEDIOL; reaction: H+ + 4-Hydroxy-L-threonine => CO2 + 3-Aminopropane-1,2-diol (rxn03447)
PR Toxin (cpd03622): formula C17H20O6, charge 0, mass 320.0; SMILES CC(=O)OC1[C@H]2O[C@H]2C2=CC(=O)[C@]3(C[C@]2(C)[C@H]1C)O[C@]3(C)C=O; InChIKey GSPFUBNBRPVALJ-UAAVFWQKSA-N; synonyms PR-toxin; Penicillium roqueforti toxin; KEGG C06079; MetaCyc CPD-13303; reaction: Aristolochene => PR Toxin (rxn02692)
Nivalenol (cpd03623): formula C15H20O7, charge 0, mass 312.0; SMILES CC1=C[C@H]2O[C@@H]3[C@H](O)[C@@H](O)[C@@](C)([C@@]2(CO)[C@H](O)C1=O)[C@@]31CO1; InChIKey UKOTXHQERFPCBU-YQPARWETSA-N; KEGG C06080; reaction: Trichodiene => Nivalenol (rxn02657)
Aconitine (cpd03631): formula C34H48NO11, charge 1, mass 645.0; SMILES CC[NH+]1C[C@]2(COC)[C@H](O)C[C@H](OC)[C@]34C1[C@H]([C@H](OC)[C@H]23)[C@]1(OC(C)=O)[C@H]2[C@@H](OC(=O)c3ccccc3)[C@](O)(C[C@H]24)[C@@H](OC)[C@@H]1O; InChIKey XFSBVAOIAHNAPC-XTHSEXKGSA-O; KEGG C06091; reaction: ent-Kaurene => Aconitine (rxn04145)